Data on one enzyme class from the literature (BRENDA)
Reaction: hydroxylamine + 3 ferricytochrome c = nitric oxide + 3 ferrocytochrome c + 3 H+

Natural substrates and products:
- enzyme does not catalyze any hydroxylamine disproportionation to ammonium and NO, nitrite, N2O, or N2; Candidatus Kuenenia stuttgartiensis [Maalcke 2014]
- hydrazine + ferricytochrome c -> ? + ferrocytochrome c + H+; Candidatus Kuenenia stuttgartiensis [Maalcke 2014]
- hydroxylamine + 3 ferricytochrome c -> nitric oxide + 3 ferrocytochrome c + 3 H+; Candidatus Kuenenia stuttgartiensis, Methylacidiphilum fumariolicum, Methylacidiphilum fumariolicum SolV [Maalcke 2014, Versantvoort 2020]

Substrates and products:
- nitrite + reduced methyl viologen -> NO + oxidized methyl viologen; Candidatus Kuenenia stuttgartiensis [Maalcke 2014]

Cofactors:
- heme (9 heme c moieties per subunit); Methylacidiphilum fumariolicum [Versantvoort 2020]
- heme (protein harbors 24 heme c molecules in total, with low spin ferric c-heme. The P460 chromophore heme displays an Em' of 300 mV); Candidatus Kuenenia stuttgartiensis [Maalcke 2014]

Inhibitors (-):
- not inhibitory: NO up to 0.08 mM; Candidatus Kuenenia stuttgartiensis [Maalcke 2014]

KM:
- 0.0014 mM for hydroxylamine (pH 7.5, 60°C); Methylacidiphilum fumariolicum [Versantvoort 2020]
- 0.0044 mM for hydroxylamine (37°C, pH not specified in the publication); Candidatus Kuenenia stuttgartiensis [Maalcke 2014]
- 0.054 mM for hydrazine (37°C, pH not specified in the publication); Candidatus Kuenenia stuttgartiensis [Maalcke 2014]

kcat:
- 15 s-1 for hydroxylamine (37°C, pH not specified in the publication); Candidatus Kuenenia stuttgartiensis [Maalcke 2014]
- 4.9 s-1 for hydrazine (37°C, pH not specified in the publication); Candidatus Kuenenia stuttgartiensis [Maalcke 2014]
- 7.2 s-1 for hydroxylamine (pH 7.5, 60°C); Methylacidiphilum fumariolicum [Versantvoort 2020]

kcat/KM:
- 100 mM-1 s-1 for hydrazine (37°C, pH not specified in the publication); Candidatus Kuenenia stuttgartiensis [Maalcke 2014]
- 3400 mM-1 s-1 for hydroxylamine (37°C, pH not specified in the publication); Candidatus Kuenenia stuttgartiensis [Maalcke 2014]
- 5100 mM-1 s-1 for hydroxylamine (pH 7.5, 60°C); Methylacidiphilum fumariolicum [Versantvoort 2020]

Function:
- physiological function (in methanotrophs, mHAO efficiently removes hydroxylamine, which severely inhibits calcium-dependent and lanthanide-dependent methanol dehydrogenases); Methylacidiphilum fumariolicum [Versantvoort 2020]

Subunits:
- the subunits are linked by two covalent bonds between Tyr451 of one subunit and heme 4 of an adjacent subunit. Heme 4 is ligated by a single amino acid (His227); Candidatus Kuenenia stuttgartiensis [Maalcke 2014]
- x * 83860, calculated from sequence; Methylacidiphilum fumariolicum [Versantvoort 2020]
- trimer (3 * 61500, calculated from sequence); Candidatus Kuenenia stuttgartiensis [Maalcke 2014]

Molecular weight:
- 184200 Da (sedimentation equilibrium ultracentrifugation); Candidatus Kuenenia stuttgartiensis [Maalcke 2014]
- 250000 Da (and 500000, native PAGE); Methylacidiphilum fumariolicum [Versantvoort 2020]
- 500000 Da (and 250000, native PAGE); Methylacidiphilum fumariolicum [Versantvoort 2020]

pH optimum:
- 7.5 (assay at); Methylacidiphilum fumariolicum [Versantvoort 2020]

Temperature optimum:
- 60 °C; Methylacidiphilum fumariolicum [Versantvoort 2020]

Temperature range:
- 80 °C (active up to); Methylacidiphilum fumariolicum [Versantvoort 2020]

Crystal structure:
- structure at 1.8 A resolution, structure is very similar to EC 1.7.2.6, hydroxylamine dehydrogenase with differences in their N- and C-terminal parts; Candidatus Kuenenia stuttgartiensis [Maalcke 2014]

Enzyme: EC 1.7.2.9: hydroxylamine oxidase.
Class: Oxidoreductases > Acting on other nitrogenous compounds as donors > With a cytochrome as acceptor
Synonyms: HAO, haoA, Hox, hydroxylamine oxidoreductase, kustc1061, Mfumv2_2472, mHAO, NO-producing hydroxylamine oxidase
MetaCyc pathways: nitrifier denitrification
Protein:
- Methylacidiphilum fumariolicum, Methylacidiphilum fumariolicum SolV [Versantvoort 2020]
- hao (Q1PX48); Candidatus Kuenenia stuttgartiensis [Maalcke 2014]
Names used:
- HAO; Candidatus Kuenenia stuttgartiensis [Maalcke 2014]
- haoA; Methylacidiphilum fumariolicum [Versantvoort 2020]
- hydroxylamine oxidoreductase; Candidatus Kuenenia stuttgartiensis [Maalcke 2014]
- kustc1061; Candidatus Kuenenia stuttgartiensis [Maalcke 2014]
- Mfumv2_2472; Methylacidiphilum fumariolicum [Versantvoort 2020]
- mHAO; Methylacidiphilum fumariolicum [Versantvoort 2020]
- NO-producing hydroxylamine oxidase; Candidatus Kuenenia stuttgartiensis [Maalcke 2014]

References:
[Maalcke 2014] Maalcke, W.; Dietl, A.; Marritt, S.; Butt, J.; Jetten, M.; Keltjens, J.; Barends, T.; Kartal, B. Structural basis of biological no generation by octaheme oxidoreductases (2014), J. Biol. Chem., 289, 1228-1242 .
[Versantvoort 2020] Versantvoort, W.; Pol, A.; Jetten, M.; van Niftrik, L.; Reimann, J.; Kartal, B.; Op den Camp, H. Multiheme hydroxylamine oxidoreductases produce NO during ammonia oxidation in methanotrophs (2020), Proc. Natl. Acad. Sci. USA, 117, 24459-24463 .